HS3ST3A1 (Homo sapiens): relations recorded in Recon X
These relations were computed from reaction records, so a cited paper may support only one of the underlying steps.

HS3ST3A1 catalyses a step that follows the step catalysed by HS3ST2 [PMID 9346953, 9988767, 9988768, 10608887, 12138164, 12512855 and 2 more]; HS3ST4 [PMID 9346953, 9988767, 9988768, 10608887, 12138164, 12512855 and 2 more]; HS3ST5 [PMID 9346953, 9988767, 9988768, 10608887, 12138164, 12512855 and 2 more]; SLC35B2 [PMID 8619989, 9346953, 9988767, 9988768, 10608887, 12138164 and 4 more].
HS3ST3A1 controls consumption of 3'-phosphonato-5'-adenylyl sulfate(4-) [PMID 9346953, 9988767, 9988768, 10608887, 12138164, 12512855 and 1 more].
HS3ST3A1 controls production of adenosine 3',5'-bismonophosphate(4-) [PMID 9346953, 9988767, 9988768, 10608887, 12138164, 12512855 and 1 more]; heparan sulfate proteoglycan [PMID 9346953, 9988768, 10608887, 12512855, 15303968].